Organism: Homo sapiens
Source: HPA subcellular, main location

Members (19):
- AXDND1, CFAP57, INVS, NBPF1, NBPF10, NBPF11, NBPF12, NBPF14, NBPF15, NBPF19, NBPF20, NBPF26, NBPF8, NBPF9, PIK3CA, PKHD1, RO60, S100B, SASS6

Category: Cytosol;Primary cilium